ethylbenzene
Homo sapiens, Comparative Toxicogenomics Database, MeSH C004912

Ethylbenzene results in increased expression of mRNA:
- BCL2A1, BCL6, BIRC3, BTG1, CTH, CXCL8, CXCR4, DENND5A, DNAJB9, EGR3, ELOVL6, EVI2A, FILIP1L, GADD45A, HERC5, HIVEP2, HMOX1, HNRNPLL, IFIT1, IFIT2, IFIT3, IFNGR2, MAP3K8, MXD1, NCF2, NEDD9, NFAT5, NFIB, NFKBIA, PELI1, PMAIP1, PRNP, PTGER2, RAB8B, RELB, RNF149, SESN2, SLC38A2, SLC7A11, STX11, TNFAIP3, USP18, XBP1, ZC3HAV1, ZCCHC2 (PMID 20359517)

Ethylbenzene results in decreased expression of mRNA:
- CYP1B1 (PMID 20359517)

Ethylbenzene results in decreased activity of protein:
- GSTP1 (PMID 18409811)

Ethylbenzene results in increased expression of protein:
- HSPA5 (PMID 12183065)

Ethylbenzene results in increased methylation of promoter:
- TOP2A (PMID 29217486)

Interactions in context:
- [Toluene co-treated with ethylbenzene co-treated with Xylenes] results in decreased methylation of ACE gene (PMID 26018793)
- [Toluene co-treated with ethylbenzene co-treated with Xylenes] results in increased expression of ACE mRNA (PMID 26018793)
- [Toluene co-treated with ethylbenzene co-treated with Xylenes] results in decreased expression of BMP8B mRNA (PMID 26018793)
- [Toluene co-treated with ethylbenzene co-treated with Xylenes] results in increased methylation of BMP8B gene (PMID 26018793)
- [Toluene co-treated with Xylenes co-treated with ethylbenzene] results in decreased expression of CACNG8 mRNA (PMID 33438815)
- [Toluene co-treated with Xylenes co-treated with ethylbenzene] results in increased methylation of CACNG8 gene (PMID 33438815)
- [Toluene co-treated with Xylenes co-treated with ethylbenzene] results in decreased expression of CAMKV mRNA (PMID 33438815)
- [Toluene co-treated with ethylbenzene co-treated with Xylenes] results in decreased methylation of CARMIL3 gene (PMID 26018793)
- [Toluene co-treated with ethylbenzene co-treated with Xylenes] results in increased expression of CARMIL3 mRNA (PMID 26018793)
- [Toluene co-treated with ethylbenzene co-treated with Xylenes] results in decreased methylation of CDCP2 gene (PMID 26018793)
- [Toluene co-treated with ethylbenzene co-treated with Xylenes] results in increased expression of CDCP2 mRNA (PMID 26018793)
- ethylbenzene inhibits the reaction [Acetylcholine results in increased activity of [CHRNA9 protein binds to CHRNA10 protein]] (PMID 18602458)
- [Toluene co-treated with ethylbenzene co-treated with Xylenes] results in decreased expression of CLCN4 mRNA (PMID 26018793)
- [Toluene co-treated with ethylbenzene co-treated with Xylenes] results in increased methylation of CLCN4 gene (PMID 26018793)
- [Toluene co-treated with Xylenes co-treated with ethylbenzene] results in decreased expression of CLIP2 mRNA (PMID 33438815)
- [Toluene co-treated with Xylenes co-treated with ethylbenzene] results in increased methylation of CLIP2 gene (PMID 33438815)
- [Toluene co-treated with Xylenes co-treated with ethylbenzene] results in decreased expression of CNTNAP3 mRNA (PMID 33438815)
- [Toluene co-treated with Xylenes co-treated with ethylbenzene] results in increased methylation of CNTNAP3 gene (PMID 33438815)
- CYP1A1 gene polymorphism affects the susceptibility to [Benzene co-treated with Toluene co-treated with ethylbenzene co-treated with Xylenes] (PMID 23138419)
- [Toluene co-treated with Xylenes co-treated with ethylbenzene] results in decreased expression of DISC1 mRNA (PMID 33438815)
- [Toluene co-treated with ethylbenzene co-treated with Xylenes] results in decreased methylation of DPT gene (PMID 26018793)
- [Toluene co-treated with ethylbenzene co-treated with Xylenes] results in increased expression of DPT mRNA (PMID 26018793)
- [Toluene co-treated with ethylbenzene co-treated with Xylenes] results in decreased methylation of ENTPD1 gene (PMID 26018793)
- [Toluene co-treated with ethylbenzene co-treated with Xylenes] results in increased expression of ENTPD1 mRNA (PMID 26018793)
- [Toluene co-treated with ethylbenzene co-treated with Xylenes] results in decreased expression of FEZ2 mRNA (PMID 26018793)
- [Toluene co-treated with ethylbenzene co-treated with Xylenes] results in increased methylation of FEZ2 gene (PMID 26018793)
- [Toluene co-treated with ethylbenzene co-treated with Xylenes] results in decreased expression of FLVCR1 mRNA (PMID 26018793)
- [Toluene co-treated with ethylbenzene co-treated with Xylenes] results in increased methylation of FLVCR1 gene (PMID 26018793)
- [Toluene co-treated with Xylenes co-treated with ethylbenzene] results in decreased expression of FMR1 mRNA (PMID 33438815)
- [Toluene co-treated with Xylenes co-treated with ethylbenzene] results in increased methylation of FMR1 gene (PMID 33438815)
- [Toluene co-treated with Xylenes co-treated with ethylbenzene] results in decreased expression of GLS2 mRNA (PMID 33438815)
- [Toluene co-treated with Xylenes co-treated with ethylbenzene] results in increased methylation of GLS2 gene (PMID 33438815)
- [Toluene co-treated with Xylenes co-treated with ethylbenzene] results in decreased expression of GRM1 mRNA (PMID 33438815)
- [Toluene co-treated with ethylbenzene co-treated with Xylenes] results in decreased expression of H3C15 mRNA (PMID 26018793)
- [Toluene co-treated with ethylbenzene co-treated with Xylenes] results in increased methylation of H3C15 gene (PMID 26018793)
- [Toluene co-treated with Xylenes co-treated with ethylbenzene] results in decreased expression of IL1RAPL1 mRNA (PMID 33438815)
- [Toluene co-treated with ethylbenzene co-treated with Xylenes] results in decreased expression of KLF4 mRNA (PMID 26018793)
- [Toluene co-treated with ethylbenzene co-treated with Xylenes] results in increased methylation of KLF4 gene (PMID 26018793)
- [Toluene co-treated with Xylenes co-treated with ethylbenzene] results in decreased expression of MALAT1 mRNA (PMID 33438815)
- [Toluene co-treated with ethylbenzene co-treated with Xylenes] results in decreased expression of NAMPT mRNA (PMID 26018793)
- [Toluene co-treated with ethylbenzene co-treated with Xylenes] results in increased methylation of NAMPT gene (PMID 26018793)
- [Toluene co-treated with ethylbenzene co-treated with Xylenes] results in decreased expression of OTX1 mRNA (PMID 26018793)
- [Toluene co-treated with ethylbenzene co-treated with Xylenes] results in increased methylation of OTX1 gene (PMID 26018793)
- [Toluene co-treated with ethylbenzene co-treated with Xylenes] results in decreased expression of PAPLN mRNA (PMID 26018793)
- [Toluene co-treated with ethylbenzene co-treated with Xylenes] results in increased methylation of PAPLN gene (PMID 26018793)
- [Toluene co-treated with ethylbenzene co-treated with Xylenes] results in decreased expression of RAB11FIP1 mRNA (PMID 26018793)
- [Toluene co-treated with ethylbenzene co-treated with Xylenes] results in increased methylation of RAB11FIP1 gene (PMID 26018793)
- [Toluene co-treated with ethylbenzene co-treated with Xylenes] results in decreased expression of RP9P mRNA (PMID 26018793)
- [Toluene co-treated with ethylbenzene co-treated with Xylenes] results in increased methylation of RP9P gene (PMID 26018793)
- [Toluene co-treated with Xylenes co-treated with ethylbenzene] results in decreased expression of SHANK1 mRNA (PMID 33438815)
- [Toluene co-treated with Xylenes co-treated with ethylbenzene] results in decreased expression of SLITRK5 mRNA (PMID 33438815)
- [Toluene co-treated with Xylenes co-treated with ethylbenzene] results in decreased expression of SULT4A1 mRNA (PMID 33438815)
- [Toluene co-treated with Xylenes co-treated with ethylbenzene] results in increased methylation of SULT4A1 gene (PMID 33438815)
- [Toluene co-treated with Xylenes co-treated with ethylbenzene] results in decreased expression of TP73 mRNA (PMID 33438815)
- [Toluene co-treated with Xylenes co-treated with ethylbenzene] results in increased methylation of TP73 gene (PMID 33438815)
- [Toluene co-treated with ethylbenzene co-treated with Xylenes] results in decreased expression of WASHC2C mRNA (PMID 26018793)
- [Toluene co-treated with ethylbenzene co-treated with Xylenes] results in increased methylation of WASHC2C gene (PMID 26018793)
- [Toluene co-treated with Xylenes co-treated with ethylbenzene] results in decreased expression of WNT7B mRNA (PMID 33438815)
- [Toluene co-treated with Xylenes co-treated with ethylbenzene] results in increased methylation of WNT7B gene (PMID 33438815)
- [Toluene co-treated with Xylenes co-treated with ethylbenzene] results in decreased expression of YTHDF1 mRNA (PMID 33438815)

Effects on cell and tissue processes:
- [Toluene co-treated with Xylenes co-treated with ethylbenzene] affects DNA methylation on cytosine within a CG sequence, in Blood (PMID 33438815)
- [Volatile Organic Compounds results in increased abundance of ethylbenzene] which affects hemopoiesis, in Blood (PMID 31988427)
- [Volatile Organic Compounds results in increased abundance of ethylbenzene] which affects leukocyte homeostasis, in Leukocytes (PMID 31988427)
- [Volatile Organic Compounds results in increased abundance of ethylbenzene] which affects platelet formation, in Blood Platelets (PMID 31988427)
- [Benzene co-treated with Toluene co-treated with ethylbenzene co-treated with Xylenes] results in decreased regulation of mitotic nuclear division, in Mouth Mucosa (PMID 23138419)
